2-oxo-5-methyl-cis-muconate carboxy-lyase
KEGG reaction R05374

Equation:
2-Oxo-5-methyl-cis-muconate <=> 2-Hydroxy-cis-hex-2,4-dienoate + CO2

Compounds:
- CO2 (C00011, CO2)
- 2-Oxo-5-methyl-cis-muconate (C07479, C7H8O5)
- 2-Hydroxy-cis-hex-2,4-dienoate (C11354, C6H8O3)

Substrate-product pairs:
- 2-Oxo-5-methyl-cis-muconate / 2-Hydroxy-cis-hex-2,4-dienoate (RC02672)

Pathways:
- Xylene degradation (map00622)
- Metabolic pathways (map01100)
- Microbial metabolism in diverse environments (map01120)
- Degradation of aromatic compounds (map01220)

Modules:
- Catechol meta-cleavage, catechol => acetyl-CoA / 4-methylcatechol => propanoyl-CoA (M00569)

Enzymes:
- 2-oxo-3-hexenedioate decarboxylase (EC 4.1.1.77)

Orthologs:
- 2-oxo-3-hexenedioate decarboxylase (dmpH, xylI, K01617)

Comment:
- Ref.: 1. Jounal of bacteriology Vol.177 No5 1196-1201
- Ref.:2. J Bacteriol 1989 ;171(11) :6251-6258
